2-phenylpropanamide + H2O = (2S)-2-phenylpropanoate + NH4(+)
Rhea reaction RHEA:87071

Participants:
- 2-phenylpropanamide [2-phenylpropionamide]: CHEBI:747463; formula C9H11NO, charge 0
- H2O [water]: CHEBI:15377; formula H2O, charge 0; SMILES O
- (2S)-2-phenylpropanoate [(2S)-2-phenylpropionate]: CHEBI:747462; formula C9H9O2, charge -1
- NH4(+) [ammonium]: CHEBI:28938; formula H4N, charge 1; SMILES [NH4+]
Status: approved, chemically balanced.
Specific form of: a monocarboxylic acid amide + H2O = a monocarboxylate + NH4(+) (RHEA:12020)

Literature: PMID:11453462
